ethyl 2-methyl-3-oxobutanoate
Homo sapiens, Comparative Toxicogenomics Database, MeSH C119270

Ethyl 2-methyl-3-oxobutanoate results in decreased expression of protein:
- TNF (PMID 29953848)

Interactions in context:
- ethyl 2-methyl-3-oxobutanoate results in decreased expression of and results in decreased secretion of CXCL8 protein (PMID 29953848)
- ethyl 2-methyl-3-oxobutanoate results in increased expression of and results in increased secretion of IL1B protein (PMID 29953848)
- ethyl 2-methyl-3-oxobutanoate results in increased expression of and results in increased secretion of IL6 protein (PMID 29953848)
